CPD1G-204 (cpd26579) in ModelSEED biochemistry

formula C69H127N5O9P, charge -1; SMILES CCCCCCCCCCCCCCCCCCC(C)C(CCCCCCCCCCCCCCCCC1CC1CCCCCCCCCCCCCCCCCC(=O)OP(=O)([O-])OC[C@H]1O[C@@H](n2cnc3c(N)ncnc32)[C@H](O)[C@@H]1O)OC; InChIKey PKNCKRDTNMPDGF-DWUGNXIESA-M

Synonyms: a cis-methoxy-C59-meroacyl-adenylate

MetaCyc CPD1G-204

Formed in:
- ATP + a cis-methoxy-C59-meroacyl-[acp] <=> ADP + Phosphate + ACP + CPD1G-204 (rxn26649, EC 2.3.1.86)
- H2O + ATP + a cis-methoxy-C59-meroacyl-[acp] <=> PPi + ACP + CPD1G-204 (rxn43379)
Consumed in:
- H+ + CPD1G-204 + 2-carboxyl-cerotoyl-CoA <=> CoA + AMP + 2-carboxyl-cerotoyl-pks13 + cis-methoxy-meroacyl-pks13 (rxn26725, EC 2.1.1.-)
- H+ + RH + CPD1G-204 + 2-carboxyl-cerotoyl-CoA <=> CoA + CO2 + AMP + 3-oxo-C85-cis-methoxy-mycolate-pks13 (rxn40798)